Alternate Carbon Metabolism in Escherichia coli UMN026
Subsystem of iECUMN_1333, a genome-scale metabolic model of Escherichia coli UMN026. It holds 188 reactions and 166 genes.

- D-Ribulose 5-phosphate <-> D-Arabinose 5-phosphate in the cytosol. Arabinose-5-phosphate isomerase (EC 5.3.1.13), encoded by kdsD [ECUMN_3677] or gutQ [ECUMN_3029].
- 3-hydroxycinnamic acid + H+ + NADH + O2 -> 2,3-dihydroxicinnamic acid + H2O + NAD+ in the cytosol. 3-hydroxycinnamate hydroxylase (EC 1.14.13.127), encoded by mhpA [ECUMN_0390].
- 2,3-dihydroxicinnamic acid + O2 -> H+ + 2-hydroxy-6-ketononatrienedioate in the cytosol. 2,3-dihydroxycinnamate 1,2-dioxygenase (EC 1.13.11.16), encoded by mhpB [ECUMN_0391].
- H2O + 2-hydroxy-6-ketononatrienedioate -> Fumarate + H+ + 2-Oxopent-4-enoate in the cytosol. 2-hydroxy-6-ketononotrienedioate hydrolase (EC 3.7.1.14), encoded by mhpC [ECUMN_0392].
- H2O + 2-Oxopent-4-enoate -> 4-Hydroxy-2-oxopentanoate in the cytosol. 2-oxopent-4-enoate hydratase (EC 4.2.1.80), encoded by mhpD [ECUMN_0393].
- 4-Hydroxy-2-oxopentanoate -> Acetaldehyde + Pyruvate in the cytosol. 4-hydroxy-2-oxopentanoate aldolase (EC 4.1.3.39, 4.1.2.n4), encoded by mhpE [ECUMN_0395].
- Acetaldehyde + H2O + NAD+ -> Acetate + 2 H+ + NADH in the cytosol. Aldehyde dehydrogenase (acetaldehyde, NAD) (EC 1.2.1.3, 1.2.1.5), encoded by puuC [ECUMN_1606].
- Acetaldehyde + H2O + NADP+ -> Acetate + 2 H+ + NADPH in the cytosol. Aldehyde dehydrogenase (acetaldehyde, NADP) (EC 1.2.1.4, 1.2.1.-, 1.2.1.5), encoded by aldB [ECUMN_4103].
- 2-Dehydro-3-deoxy-D-galactonate 6-phosphate <-> Glyceraldehyde 3-phosphate + Pyruvate in the cytosol. 2-dehydro-3-deoxy-6-phosphogalactonate aldolase (EC 4.1.2.21, 4.1.2.55), encoded by dgoA [ECUMN_4224].
- D-Tagatose 1,6-biphosphate <-> Dihydroxyacetone phosphate + Glyceraldehyde 3-phosphate in the cytosol. Tagatose-bisphosphate aldolase (EC 4.1.2.40), encoded by (kbaZ [ECUMN_3614] and kbaY [ECUMN_3621]) or (gatZ [ECUMN_2427] and gatY [ECUMN_2428]).
- L-Fuculose 1-phosphate <-> Dihydroxyacetone phosphate + L-Lactaldehyde in the cytosol. L-fuculose 1-phosphate aldolase (EC 4.1.2.17), encoded by fucA [ECUMN_3129].
- Glycerol 3-phosphate + NADP+ <-> Dihydroxyacetone phosphate + H+ + NADPH in the cytosol. Glycerol-3-phosphate dehydrogenase (NADP) (EC 1.1.1.94), encoded by gpsA [ECUMN_4125].
- L-Rhamnulose 1-phosphate <-> Dihydroxyacetone phosphate + L-Lactaldehyde in the cytosol. Rhamnulose-1-phosphate aldolase (EC 4.1.2.19), encoded by rhaD [ECUMN_4430].
- H2O + L-Lactaldehyde + NAD+ -> 2 H+ + L-Lactate + NADH in the cytosol. Lactaldehyde dehydrogenase (EC 1.2.1.22), encoded by aldA [ECUMN_1663].
- H+ + L-Lactaldehyde + NADH <-> (S)-Propane-1,2-diol + NAD+ in the cytosol. Lacaldehyde reductase (S-propane-1,2-diol forming) (EC 1.1.1.77), encoded by fucO [ECUMN_3128].
- (S)-Propane-1,2-diol -> H2O + Propanal in the cytosol. Propanediol dehydratase (EC 4.2.1.28), encoded by PduD [ECUMN_2337] and pduC [ECUMN_2336] and pduE [ECUMN_2338].
- H2O + NADP+ + Propanal -> 2 H+ + NADPH + Propionate (n-C3:0) in the cytosol. Aldehyde dehydrogenase (propanal, NADP), encoded by aldB [ECUMN_4103].
- ATP + CoA + Propionate (n-C3:0) -> ADP + Phosphate + Propanoyl-CoA in the cytosol. Acetate-CoA ligase (ADP-forming) (EC 6.2.1.13), encoded by acs [ECUMN_4605].
- H2O + Oxaloacetate + Propanoyl-CoA -> 2-Methylcitrate + CoA + H+ in the cytosol. 2-methylcitrate synthase (EC 2.3.3.5), encoded by prpC [ECUMN_0376].
- 2-Methylcitrate -> Cis-2-Methylaconitate + H2O in the cytosol. 2-methylcitrate dehydratase (EC 4.2.1.79), encoded by prpD [ECUMN_0377].
- Cis-2-Methylaconitate + H2O <-> Methylisocitrate in the cytosol. 2-methylisocitrate dehydratase (EC 4.2.1.99), encoded by acnB [ECUMN_0115].
- Methylisocitrate <-> Pyruvate + Succinate in the cytosol. Methylisocitrate lyase (EC 4.1.3.30), encoded by prpB [ECUMN_0375].
- Propanoyl-CoA + Succinate -> Propionate (n-C3:0) + Succinyl-CoA in the cytosol. Propanoyl-CoA: succinate CoA-transferase (EC 2.8.3.1), encoded by ygfH [ECUMN_3264].
- ADP + Propanoyl phosphate <-> ATP + Propionate (n-C3:0) in the cytosol. Propionate kinase (EC 2.7.2.15), encoded by tdcD [ECUMN_3599].
- Succinyl-CoA -> (S)-Methylmalonyl-CoA in the cytosol. Methylmalonyl-CoA mutase, encoded by yliK [ECUMN_3261].
- H+ + (S)-Methylmalonyl-CoA -> CO2 + Propanoyl-CoA in the cytosol. Methylmalonyl-CoA decarboxylase (EC 4.1.1.9, 4.1.1.41), encoded by ygfG [ECUMN_3263].
- Phosphate + Propanoyl-CoA -> CoA + Propanoyl phosphate in the cytosol. Phosphate acetyltransferase (EC 2.3.1.8, 2.3.1.222), encoded by pta [ECUMN_2636].
- Succinyl-CoA -> (R)-Methylmalonyl-CoA in the cytosol. Methylmalonyl-CoA mutase (EC 5.4.99.2), encoded by yliK [ECUMN_3261].
- (S)-Propane-1,2-diol [extracellular space] <-> (S)-Propane-1,2-diol [cytosol]. S-Propane-1,2-diol facilitated transport, encoded by pduF [ECUMN_2333].
- 3-(3-hydroxy-phenyl)propionate + H+ + NADH + O2 -> 3-(2,3-Dihydroxyphenyl)propanoate + H2O + NAD+ in the cytosol. 3-(3-hydroxy-phenyl)propionate hydroxylase (EC 1.14.13.127), encoded by mhpA [ECUMN_0390].
- 3-(2,3-Dihydroxyphenyl)propanoate + O2 -> H+ + 2-Hydroxy-6-oxonona-2,4-diene-1,9-dioate in the cytosol. 2,3-dihydroxypheylpropionate 1,2-dioxygenase (EC 1.13.11.16), encoded by mhpB [ECUMN_0391].
- H2O + 2-Hydroxy-6-oxonona-2,4-diene-1,9-dioate -> H+ + 2-Oxopent-4-enoate + Succinate in the cytosol. 2-hydroxy-6-ketonona-2,4-dienedioic acid hydrolase (EC 3.7.1.14), encoded by mhpC [ECUMN_0392].
- 1,4-alpha-D-glucan -> Maltohexaose in the cytosol. Alpha-amylase, encoded by amyA [ECUMN_2219].
- Maltose + Maltohexaose -> D-Glucose + Maltoheptaose in the cytosol. Amylomaltase (maltohexaose) (EC 2.4.1.25), encoded by malQ [ECUMN_3875].
- Acetyl-CoA + D-Glucose <-> 6-Acetyl-D-glucose + CoA in the cytosol. D-glucose O-acetyltransferase (EC 2.3.1.79), encoded by maa [ECUMN_0498].
- D-Glucose <-> D-Fructose in the cytosol. Xylose isomerase (EC 5.3.1.5), encoded by xylA [ECUMN_4076].
- ATP + D-Fructose -> ADP + D-Fructose 6-phosphate + H+ in the cytosol. Hexokinase (D-fructose:ATP) (EC 2.7.1.1, 2.7.1.4), encoded by mak [ECUMN_0432].
- D-Fructose 6-phosphate + H2O -> D-Fructose + Phosphate in the cytosol. D-fructose 6-phosphate phosphatase, encoded by ybiV [ECUMN_1010].
- D-Mannose 6-phosphate <-> D-Fructose 6-phosphate in the cytosol. Mannose-6-phosphate isomerase (EC 5.3.1.8), encoded by manA [ECUMN_1902].
- D-Mannitol 1-phosphate + NAD+ <-> D-Fructose 6-phosphate + H+ + NADH in the cytosol. Mannitol-1-phosphate 5-dehydrogenase (EC 1.1.1.17), encoded by mtlD [ECUMN_4111].
- NAD+ + D-Sorbitol 6-phosphate <-> D-Fructose 6-phosphate + H+ + NADH in the cytosol. Sorbitol-6-phosphate dehydrogenase (EC 1.1.1.140), encoded by srlD [ECUMN_3026].
- H2O + Maltoheptaose -> D-Glucose + Maltohexaose in the cytosol. Maltodextrin glucosidase (maltoheptaose) (EC 3.2.1.20), encoded by malZ [ECUMN_0440].
- H2O + Maltohexaose -> D-Glucose + Maltopentaose in the cytosol. Maltodextrin glucosidase (maltohexaose) (EC 3.2.1.20), encoded by malZ [ECUMN_0440].
- Maltose + Maltopentaose -> D-Glucose + Maltohexaose in the cytosol. Amylomaltase (maltopentaose) (EC 2.4.1.25), encoded by malQ [ECUMN_3875].
- Maltohexaose + Phosphate <-> D-Glucose 1-phosphate + Maltopentaose in the cytosol. Maltodextrin phosphorylase (maltohexaose) (EC 2.4.1.1), encoded by malP [ECUMN_3876].
- D-Glucose 1-phosphate <-> D-Glucose 6-phosphate in the cytosol. Phosphoglucomutase (EC 5.4.2.2, 5.4.2.8, 5.4.2.5), encoded by yqaB [ECUMN_3015] or pgm [ECUMN_0774].
- D-Glucose 6-phosphate + UDPglucose -> H+ + Alpha,alpha'-Trehalose 6-phosphate + UDP in the cytosol. Alpha,alpha-trehalose-phosphate synthase (UDP-forming) (EC 2.4.1.15), encoded by otsA [ECUMN_2191].
- H2O + Alpha,alpha'-Trehalose 6-phosphate -> D-Glucose 6-phosphate + D-Glucose in the cytosol. Trehalose-6-phosphate hydrolase (EC 3.2.1.93, 3.2.1.122), encoded by treC [ECUMN_4772].
- H2O + Alpha,alpha'-Trehalose 6-phosphate -> Phosphate + Trehalose in the cytosol. Trehalose-phosphatase (EC 3.1.3.12), encoded by otsB [ECUMN_2192].
- H2O + Trehalose -> 2 D-Glucose in the cytosol. Alpha,alpha-trehalase (EC 3.2.1.28), encoded by treF [ECUMN_4020].
- Maltopentaose + Phosphate <-> D-Glucose 1-phosphate + Maltotetraose in the cytosol. Maltodextrin phosphorylase (maltopentaose) (EC 2.4.1.1), encoded by malP [ECUMN_3876].
- Maltoheptaose + Phosphate <-> D-Glucose 1-phosphate + Maltohexaose in the cytosol. Maltodextrin phosphorylase (maltoheptaose) (EC 2.4.1.1), encoded by malP [ECUMN_3876].
- Alpha-D-Galactose 1-phosphate + UDPglucose <-> D-Glucose 1-phosphate + UDPgalactose in the cytosol. UDPglucose--hexose-1-phosphate uridylyltransferase (EC 2.7.7.12), encoded by galT [ECUMN_0842].
- UDPglucose <-> UDPgalactose in the cytosol. UDPglucose 4-epimerase (EC 5.1.3.2), encoded by galE [ECUMN_0843].
- Maltose + Maltotetraose -> D-Glucose + Maltopentaose in the cytosol. Amylomaltase (maltotetraose) (EC 2.4.1.25), encoded by malQ [ECUMN_3875].
- H2O + Maltopentaose -> D-Glucose + Maltotetraose in the cytosol. Maltodextrin glucosidase (maltopentaose) (EC 3.2.1.20, 3.2.1.74), encoded by malZ [ECUMN_0440].
- H2O + Maltotetraose -> D-Glucose + Maltotriose in the cytosol. Maltodextrin glucosidase (maltotetraose), encoded by malZ [ECUMN_0440].
- Maltose + Maltotriose -> D-Glucose + Maltotetraose in the cytosol. Amylomaltase (maltotriose) (EC 2.4.1.25), encoded by malQ [ECUMN_3875].
- H2O + Maltotriose -> D-Glucose + Maltose in the cytosol. Maltodextrin glucosidase (maltotriose) (EC 3.2.1.20), encoded by malZ [ECUMN_0440].
- Acetyl-CoA + Maltose <-> Acetyl-maltose + CoA in the cytosol. Maltose O-acetyltransferase (EC 2.3.1.79), encoded by maa [ECUMN_0498].
- 1,4-alpha-D-glucan -> Maltohexaose in the periplasm. Alpha-amylase (periplasm), encoded by malS [ECUMN_4084].
- Arbutin 6-phosphate + H2O -> D-Glucose 6-phosphate + Hydroquinone in the cytosol. Arbutin 6-phosphate glucohydrolase (EC 3.2.1.86), encoded by bglA [ECUMN_3243].
- Acetoacetate + Acetyl-CoA -> Acetoacetyl-CoA + Acetate in the cytosol. Acetyl-CoA:acetoacetyl-CoA transferase (EC 2.8.3.9, 2.8.3.8), encoded by atoD [ECUMN_2559] and atoA [ECUMN_2560].
- N-acetylmuramate 6-phosphate + H2O -> N-Acetyl-D-glucosamine 6-phosphate + D-Lactate in the cytosol. N-acetylmuramate 6-phosphate hydrolase (EC 4.2.1.126), encoded by yfeU [ECUMN_2749].
- N-Acetyl-D-glucosamine 6-phosphate + H2O -> Acetate + D-Glucosamine 6-phosphate in the cytosol. N-acetylglucosamine-6-phosphate deacetylase (EC 3.5.1.25), encoded by nagA [ECUMN_0762].
- D-Glucosamine 6-phosphate + H2O -> D-Fructose 6-phosphate + Ammonium in the cytosol. Glucosamine-6-phosphate deaminase (EC 3.5.99.6), encoded by nagB [ECUMN_0763].
- N-Acetyl-D-mannosamine 6-phosphate <-> N-Acetyl-D-glucosamine 6-phosphate in the cytosol. N-acetylmannosamine 6-phosphate epimerase (EC 5.1.3.9), encoded by nanE [ECUMN_3697].
- Adenosine + H2O -> Adenine + D-Ribose in the cytosol. Adenosine hydrolase (EC 3.2.2.8, 3.2.2.7, 3.2.2.1), encoded by rihC [ECUMN_0031].
- ATP + D-Ribose -> ADP + H+ + Alpha-D-Ribose 5-phosphate in the cytosol. Ribokinase (EC 2.7.1.15), encoded by rbsK [ECUMN_4282].
- Alpha-D-Ribose 1-phosphate <-> Alpha-D-Ribose 5-phosphate in the cytosol. Phosphopentomutase (EC 5.4.2.7, 5.4.2.2), encoded by yhfW [ECUMN_3837] or deoB [ECUMN_5007].
- H2O + Alpha-D-Ribose 5-phosphate -> Phosphate + D-Ribose in the cytosol. Ribose 5-phosphate phosphatase, encoded by ybiV [ECUMN_1010].
- N-Acetylneuraminate -> N-Acetyl-D-mannosamine + Pyruvate in the cytosol. N-Acetylneuraminate lyase (EC 4.1.3.3), encoded by nanA [ECUMN_3699].
- N-Acetyl-D-mannosamine + ATP -> N-Acetyl-D-mannosamine 6-phosphate + ADP + H+ in the cytosol. N-acetyl-D-mannosamine kinase (EC 2.7.1.60), encoded by nanK [ECUMN_3696].
- D-Glyceraldehyde + H+ + NADH <-> Glycerol + NAD+ in the cytosol. Alcohol dehydrogenase (glycerol) (EC 1.1.1.72, 1.1.1.21), encoded by frmA [ECUMN_0399].
- Glycerol + NAD+ -> Dihydroxyacetone + H+ + NADH in the cytosol. Glycerol dehydrogenase (EC 1.1.1.6), encoded by gldA [ECUMN_4477].
- Dihydroxyacetone + Phosphoenolpyruvate -> Dihydroxyacetone phosphate + Pyruvate in the cytosol. Dihydroxyacetone phosphotransferase (EC 2.7.1.121), encoded by dhaK [ECUMN_1496] and dhaL [ECUMN_1495] and dhaH [ECUMN_1494] and ptsH [ECUMN_2737] and ptsI [ECUMN_2738].
- ATP + Glycerol -> ADP + Glycerol 3-phosphate + H+ in the cytosol. Glycerol kinase (EC 2.7.1.30), encoded by glpK [ECUMN_4454].
- Glycerol 3-phosphate + H2O -> Glycerol + Phosphate in the cytosol. Glycerol-3-phosphatase (EC 3.1.3.2, 3.1.3.21), encoded by ybiV [ECUMN_1010].
- Butanal + H2O + NAD+ -> Butyrate (n-C4:0) + 2 H+ + NADH in the cytosol. Aldehyde dehydrogenase (butanal, NAD), no gene assigned.
- Acetyl-CoA + Butyrate (n-C4:0) -> Acetate + Butanoyl-CoA in the cytosol. Acetyl-CoA:butyrate-CoA transferase (EC 2.8.3.8), encoded by atoD [ECUMN_2559] and atoA [ECUMN_2560].
- Allantoate + 2 H2O + 2 H+ -> CO2 + 2 Ammonium + (-)-Ureidoglycolate in the cytosol. Allantoate amidohydrolase (EC 3.5.3.9), encoded by allC [ECUMN_0556].
- NAD+ + (-)-Ureidoglycolate -> H+ + NADH + Oxalureate in the cytosol. Ureidoglycolate dehydrogenase (EC 1.1.1.154, 1.1.1.350), encoded by allD [ECUMN_0557].
- D-Altronate -> 2-Dehydro-3-deoxy-D-gluconate + H2O in the cytosol. Altronate hydrolase (EC 4.2.1.7), encoded by uxaA [ECUMN_3575].
- 2-Dehydro-3-deoxy-D-gluconate + ATP -> 2-Dehydro-3-deoxy-D-gluconate 6-phosphate + ADP + H+ in the cytosol. 2-dehydro-3-deoxygluconokinase (EC 2.7.1.45, 2.7.1.178), encoded by kdgK [ECUMN_4028].
- L-Arabinose <-> L-Ribulose in the cytosol. L-arabinose isomerase (EC 5.3.1.4, 5.3.1.5), encoded by araA [ECUMN_0063].
- ATP + L-Ribulose -> ADP + H+ + L-Ribulose 5-phosphate in the cytosol. L-ribulokinase (L-ribulose) (EC 2.7.1.16), encoded by araB [ECUMN_0064].
- L-Ribulose 5-phosphate <-> D-Xylulose 5-phosphate in the cytosol. L-ribulose-phosphate 4-epimerase (EC 5.1.3.4), encoded by ulaF [ECUMN_4731] or sgbE [ECUMN_4096] or araD [ECUMN_0062].
- L-ascorbate-6-phosphate + H2O -> 3-keto-L-gulonate-6-phosphate + H+ in the cytosol. L-ascorbate 6-phosphate lactonase (EC 3.1.1.-), encoded by ulaG [ECUMN_4725].
- 3-keto-L-gulonate-6-phosphate + H+ -> CO2 + L-Xylulose 5-phosphate in the cytosol. 3-keto-L-gulonate 6-phosphate decarboxylase (EC 4.1.1.85), encoded by ulaD [ECUMN_4729] or sgbH [ECUMN_4094].
- L-Xylulose 5-phosphate -> L-Ribulose 5-phosphate in the cytosol. L-xylulose 5-phosphate 3-epimerase (EC 5.-.-.-, 5.1.3.22), encoded by ulaE [ECUMN_4730].
- Trans-Cinnamate + H+ + NADH + O2 -> Cis-3-(3-carboxyethenyl)-3,5-cyclohexadiene-1,2-diol + NAD+ in the cytosol. Cinnamate dioxygenase (EC 1.14.12.19), encoded by hcaE [ECUMN_2858] and hcaF [ECUMN_2859] and hcaC [ECUMN_2860] and hcaD [ECUMN_2862].
- Cis-3-(3-carboxyethenyl)-3,5-cyclohexadiene-1,2-diol + NAD+ -> 2,3-dihydroxicinnamic acid + H+ + NADH in the cytosol. 2,3-dihydroxycinnamate dehydrogenase (EC 1.3.1.87), encoded by hcaB [ECUMN_2861].
- Cytidine + H2O -> Cytosine + D-Ribose in the cytosol. Cytidine hydrolase (EC 3.2.2.3, 3.2.2.8), encoded by rihB [ECUMN_2498] or rihA [ECUMN_0745] or rihC [ECUMN_0031].
- 6,7-Dihydropteridine + 3 H+ + NADPH -> NADP+ + 5,6,7,8-tetrahydropteridine in the cytosol. Dihydropteridine reductase (EC 1.5.1.34), encoded by nfnB [ECUMN_0668]. Closed in the default model.
- 6,7-Dihydropteridine + 3 H+ + NADH -> NAD+ + 5,6,7,8-tetrahydropteridine in the cytosol. Dihydropteridine reductase (NADH) (EC 1.5.1.34), encoded by nfnB [ECUMN_0668]. Closed in the default model.
- 2,5-diketo-D-gluconate + H+ + NADPH -> 2-Dehydro-L-gulonate + NADP+ in the cytosol. 2,5-diketo-D-gluconate reductase, encoded by dkgB [ECUMN_0204] or dkgA [ECUMN_3496].
- 2-Dehydro-L-gulonate + H+ + NADH -> D-Gluconate + NAD+ in the cytosol. 2-Dehydro-L-gulonate reductase to gluconate (NADH), encoded by tiaE [ECUMN_4065].
- 5-Dehydro-D-gluconate + H+ + NADPH <-> D-Gluconate + NADP+ in the cytosol. 5-dehydro-D-gluconate reductase (EC 1.1.1.69), encoded by idnO [ECUMN_4798].
- ATP + D-Gluconate -> 6-Phospho-D-gluconate + ADP + H+ in the cytosol. Gluconokinase (EC 2.7.1.12), encoded by idnK [ECUMN_4800] or gntK [ECUMN_3900].
- 2-Dehydro-L-gulonate + H+ + NADPH -> D-Gluconate + NADP+ in the cytosol. 2-Dehydro-L-gulonate reductase to gluconate (NADPH), encoded by tiaE [ECUMN_4065].
- 2-Dehydro-L-gulonate + H+ + NADH -> L-Idonate + NAD+ in the cytosol. 2-dehydro-L-gulonate reductase (NADH), encoded by tiaE [ECUMN_4065].
- 5-Dehydro-D-gluconate + H+ + NADH <-> L-Idonate + NAD+ in the cytosol. L-idonate 5-dehydrogenase (EC 1.1.1.264, 1.1.1.366), encoded by idnD [ECUMN_4799].
- 2-Dehydro-L-gulonate + H+ + NADPH -> L-Idonate + NADP+ in the cytosol. 2-dehydro-L-gulonate reductase (NADPH), encoded by tiaE [ECUMN_4065].
- 2,5-diketo-D-gluconate + H+ + NADH -> 5-Dehydro-D-gluconate + NAD+ in the cytosol. 2,5-diketo-D-gluconate reductase (NADH), encoded by tiaE [ECUMN_4065].
- 5-Dehydro-D-gluconate + H+ + NADPH -> L-Idonate + NADP+ in the cytosol. L-indonate 5-dehydrogenase (NADP) (EC 1.1.1.264), encoded by idnD [ECUMN_4799].
- 2,5-diketo-D-gluconate + H+ + NADPH -> 5-Dehydro-D-gluconate + NADP+ in the cytosol. 2,5-diketo-D-gluconate reductase (NADPH) (EC 1.1.1.215), encoded by tiaE [ECUMN_4065].
- 2,3-diaminopropionate + H2O -> 2 Ammonium + Pyruvate in the cytosol. 2,3-diaminopropionate amonnia lyase (EC 4.3.1.15), encoded by ygeX [ECUMN_3214].
- 2,3-Dioxo-L-gulonate + H+ + NADH -> 3-Dehydro-L-gulonate + NAD+ in the cytosol. 2,3 dioxo-L-gulonate reductase (EC 1.1.1.130), encoded by yiaK [ECUMN_4088].
- 3-Dehydro-L-gulonate + ATP -> 3-keto-L-gulonate-6-phosphate + ADP + H+ in the cytosol. 3-keto-L-gulonate kinase (EC 2.7.1.53), encoded by lyxK [ECUMN_4093].
- Diacetylchitobiose-6-phosphate + H2O -> N-Acetyl-D-glucosamine 6-phosphate + N-Acetyl-D-glucosamine in the cytosol. Diacetylchitobiose-6-phosphate hydrolase, encoded by chbF [ECUMN_2023].
- L-Fucose <-> L-fuculose in the cytosol. L-fucose isomerase (EC 5.3.1.3), encoded by fucI [ECUMN_3131].
- ATP + L-fuculose -> ADP + L-Fuculose 1-phosphate + H+ in the cytosol. L-fuculokinase (EC 2.7.1.51), encoded by fucK [ECUMN_3132].
- ATP + D-Fructose 1-phosphate -> ADP + D-Fructose 1,6-bisphosphate + H+ in the cytosol. Fructose-1-phosphate kinase (EC 2.7.1.56), encoded by fruK [ECUMN_2504].
- Glycerol 2-phosphate + H2O -> Glycerol + Phosphate in the cytosol. Glycerol-2-phosphate phosphatase (EC 3.1.3.19), encoded by suhB [ECUMN_2853].
- Glycerol 2-phosphate + H2O -> Glycerol + Phosphate in the periplasm. Glycerol 2-phosphate phosphatase (periplasmic) (EC 3.1.3.19), encoded by aphA [ECUMN_4591].
- D-Galactarate -> 5-Dehydro-4-deoxy-D-glucarate + H2O in the cytosol. Galactarate dehydratase (EC 4.2.1.42), encoded by garD [ECUMN_3610].
- 5-Dehydro-4-deoxy-D-glucarate -> 2-Hydroxy-3-oxopropanoate + Pyruvate in the cytosol. 5-dehydro-4-deoxyglucarate aldolase (EC 4.1.2.20), encoded by garL [ECUMN_3608].
- Hydroxypyruvate <-> 2-Hydroxy-3-oxopropanoate in the cytosol. Hydroxypyruvate isomerase (EC 5.3.1.22), encoded by hyi [ECUMN_0549].
- 2-Hydroxy-3-oxopropanoate + H+ + NADH <-> (R)-Glycerate + NAD+ in the cytosol. Tartronate semialdehyde reductase (EC 1.1.1.60), encoded by glxR [ECUMN_0550] or garR [ECUMN_3607].
- L-Galactonate + NAD+ -> H+ + NADH + D-Tagaturonate in the cytosol. L-galactonate oxidoreductase (EC 1.1.1.), encoded by yjjN [ECUMN_4981].
- D-Galacturonate <-> D-Tagaturonate in the cytosol. Glucuronate isomerase (D-galacturonate) (EC 5.3.1.12), encoded by uxaC [ECUMN_3576].
- D-Altronate + NAD+ <-> H+ + NADH + D-Tagaturonate in the cytosol. Tagaturonate reductase (EC 1.1.1.58), encoded by uxaB [ECUMN_1789].
- D-Galactonate -> 2-Dehydro-3-deoxy-D-galactonate + H2O in the cytosol. Galactonate dehydratase (EC 4.2.1.140, 4.2.1.6), encoded by dgoD [ECUMN_4223].
- 2-Dehydro-3-deoxy-D-galactonate + ATP -> 2-Dehydro-3-deoxy-D-galactonate 6-phosphate + ADP + H+ in the cytosol. 2-dehydro-3-deoxygalactonokinase (EC 2.7.1.58, 2.7.1.178), encoded by dgoK [ECUMN_4225].
- Beta D-Galactose -> D-Galactose in the periplasm. Aldose-1-epimerase (EC 5.1.3.3), encoded by galM [ECUMN_0840].
- H2O + Melibiose -> D-Galactose + D-Glucose in the cytosol. A-galactosidase (melibiose) (EC 3.2.1.22), encoded by melA [ECUMN_4651].
- ATP + D-Galactose <-> ADP + Alpha-D-Galactose 1-phosphate + H+ in the cytosol. Galactokinase (EC 2.7.1.6), encoded by wcaK [ECUMN_2381] or galK [ECUMN_0841].
- D-Glucarate -> 5-Dehydro-4-deoxy-D-glucarate + H2O in the cytosol. Glucarate dehydratase (EC 4.2.1.40), encoded by gudX [ECUMN_3117] or gudD [ECUMN_3116].
- Galactitol 1-phosphate + NAD+ <-> H+ + NADH + D-Tagatose 6-phosphate in the cytosol. Galactitol-1-phosphate dehydrogenase (EC 1.1.1.251), encoded by gatD [ECUMN_2423].
- ATP + D-Tagatose 6-phosphate -> ADP + H+ + D-Tagatose 1,6-biphosphate in the cytosol. Phosphofructokinase (EC 2.7.1.11, 2.7.1.144, 2.7.1.56), encoded by pfkA [ECUMN_4444].
- D-Glucuronate <-> D-Fructuronate in the cytosol. Glucuronate isomerase (D-glucuronate) (EC 5.3.1.12), encoded by uxaC [ECUMN_3576].
- D-Mannonate + NAD+ <-> D-Fructuronate + H+ + NADH in the cytosol. Mannonate oxidoreductase (EC 1.1.1.57), encoded by uxuB [ECUMN_4931].
- H+ + Hydroxypyruvate + NADH -> (R)-Glycerate + NAD+ in the cytosol. Hydroxypyruvate reductase (NADH) (EC 1.1.1.26, 1.1.1.29, 1.1.1.81), encoded by ycdW [ECUMN_1207] or tiaE [ECUMN_4065].
- H+ + Hydroxypyruvate + NADPH -> (R)-Glycerate + NADP+ in the cytosol. Hydroxypyruvate reductase (NADPH) (EC 1.1.1.79, 1.1.1.81), encoded by ycdW [ECUMN_1207] or tiaE [ECUMN_4065].
- Acetyl-CoA + Hexanoate (n-C6:0) -> Acetate + Hexanoyl-CoA (n-C6:0CoA) in the cytosol. Acetyl-CoA:hexanoate-CoA transferase (EC 2.8.3.8), encoded by atoD [ECUMN_2559] and atoA [ECUMN_2560].
- H2O + Lactose -> D-Galactose + D-Glucose in the cytosol. B-galactosidase (EC 3.2.1.23, 3.2.1.108), encoded by lacZ [ECUMN_0387].
- H2O + Lactose -> D-Galactose + D-Glucose in the periplasm. B-galactosidase (EC 3.2.1.23, 3.2.1.108), encoded by bglX [ECUMN_2466].
- L-Lyxose -> L-Xylulose in the cytosol. Lyxose isomerase (EC 5.3.1.-), encoded by rhaA [ECUMN_4431].
- ATP + L-Xylulose -> ADP + H+ + L-Xylulose 5-phosphate in the cytosol. L-xylulokinase (EC 2.7.1.53), encoded by araB [ECUMN_0064] or lyxK [ECUMN_4093].
- D-Malate + NAD+ -> CO2 + NADH + Pyruvate in the cytosol. Malate decarboxylating oxidoreductase (decarboxylating) (EC 1.1.1.83), encoded by yeaU [ECUMN_2090].
- 2-Oxobutanoate + CoA -> Formate + Propanoyl-CoA in the cytosol. 2-Oxobutanoate formate lyase (EC 2.3.1.54), encoded by ((pflA [ECUMN_1095] and pflB [ECUMN_1096]) and yfiD [ECUMN_2904]) or (pflA [ECUMN_1095] and pflB [ECUMN_1096]) or (pflA [ECUMN_1095] and tdcE [ECUMN_3598]).
- Formyl-CoA(4-) + Oxalate <-> Formate + Oxalyl-CoA in the cytosol. Formyl-CoA Transferase (EC 2.8.3.16), encoded by frc [ECUMN_2703].
- H+ + Oxalyl-CoA -> CO2 + Formyl-CoA(4-) in the cytosol. Oxalyl-CoA decarboxylase (EC 4.1.1.8), encoded by oxc [ECUMN_2702].
- 6 H2O + Myo-Inositol hexakisphosphate -> Myo-Inositol + 6 Phosphate in the periplasm. Phytase (periplasm), encoded by appA [ECUMN_1170].
- 2-Phosphoglycolate + H2O -> Glycolate + Phosphate in the cytosol. Phosphoglycolate phosphatase (EC 3.1.3.18), encoded by gph [ECUMN_3843].
- Glycolate + Ubiquinone-8 -> Glyoxylate + Ubiquinol-8 in the cytosol. Glycolate oxidase, encoded by glcD [ECUMN_3455] and glcF [ECUMN_3453] and glcE [ECUMN_3454].
- Glycolate + Menaquinone 8 -> Glyoxylate + Menaquinol 8 in the cytosol. Glycolate oxidase, encoded by glcD [ECUMN_3455] and glcF [ECUMN_3453] and glcE [ECUMN_3454].
- 2-Demethylmenaquinone 8 + Glycolate -> 2-Demethylmenaquinol 8 + Glyoxylate in the cytosol. Glycolate oxidase, encoded by glcD [ECUMN_3455] and glcF [ECUMN_3453] and glcE [ECUMN_3454].
- D-Mannose 1-phosphate <-> D-Mannose 6-phosphate in the cytosol. Phosphomannomutase (EC 5.4.2.8), encoded by cpsG [ECUMN_2384].
- H2O + D-Mannose 6-phosphate -> D-Mannose + Phosphate in the cytosol. Mannose 6-phosphate phosphatase, encoded by ybiV [ECUMN_1010].
- ATP + D-Mannose -> ADP + H+ + D-Mannose 6-phosphate in the cytosol. Hexokinase (D-mannose:ATP) (EC 2.7.1.1, 2.7.1.7), no gene assigned.
- 2-Deoxy-D-ribose 1-phosphate <-> 2-Deoxy-D-ribose 5-phosphate in the cytosol. Phosphopentomutase 2 (deoxyribose) (EC 5.4.2.7), encoded by deoB [ECUMN_5007].
- 2-Deoxy-D-ribose 5-phosphate -> Acetaldehyde + Glyceraldehyde 3-phosphate in the cytosol. Deoxyribose-phosphate aldolase (EC 4.1.2.4), encoded by deoC [ECUMN_5005].
- H+ + NADH + O2 + Phenylpropanoate -> Cis-3-(3-carboxyethyl)-3,5-cyclohexadiene-1,2-diol + NAD+ in the cytosol. Phenylpropanoate Dioxygenase (EC 1.14.12.19), encoded by hcaE [ECUMN_2858] and hcaF [ECUMN_2859] and hcaC [ECUMN_2860] and hcaD [ECUMN_2862].
- Cis-3-(3-carboxyethyl)-3,5-cyclohexadiene-1,2-diol + NAD+ -> 3-(2,3-Dihydroxyphenyl)propanoate + H+ + NADH in the cytosol. 2,3-dihydroxyphenylpropionate dehydrogenase (EC 1.3.1.87), encoded by hcaB [ECUMN_2861].
- L-Rhamnose <-> L-Rhamnulose in the cytosol. L-rhamnose isomerase (EC 5.3.1.14), encoded by rhaA [ECUMN_4431].
- ATP + L-Rhamnulose -> ADP + H+ + L-Rhamnulose 1-phosphate in the cytosol. Rhamnulokinase (EC 2.7.1.5), encoded by rhaB [ECUMN_4432].
- ATP + Alpha-D-Ribose 1-phosphate -> ADP + H+ + D-Ribose 1,5-bisphosphate in the cytosol. Ribose 1-phosphokinase, no gene assigned.
- ATP + D-Ribose 1,5-bisphosphate -> ADP + 5-Phospho-alpha-D-ribose 1-diphosphate in the cytosol. Ribose-1,5-bisphosphokinase (EC 2.7.4.23), encoded by phnN [ECUMN_4626].
- H2O + Alpha-D-Ribose 5-phosphate -> Phosphate + D-Ribose in the periplasm. Ribose 5-phosphate phosphatase, encoded by aphA [ECUMN_4591].
- L-tartrate -> H2O + Oxaloacetate in the cytosol. L(+)-tartrate dehydratase (EC 4.2.1.32), encoded by ttdA [ECUMN_3544] and ttdB [ECUMN_3545].
- 2-Oxoglutarate + O2 + Taurine -> Aminoacetaldehyde + CO2 + H+ + Sulfite + Succinate in the cytosol. Taurine dioxygenase (EC 1.14.11.17), encoded by tauD [ECUMN_0408].
- H2O + UDP-N-acetyl-D-galactosamine -> N-Acetyl-D-galactosamine 1-phosphate + 2 H+ + UMP in the periplasm. UDP-N-acetyl-D-galactosamine pyrophosphohydrolase (periplasm) (EC 3.6.1.45), encoded by ushA [ECUMN_0519].
- N-Acetyl-D-galactosamine 1-phosphate + H2O -> N-Acetyl-D-galactosamine + Phosphate in the periplasm. N-acetyl-D-galactosamine 1-phosphatase (periplasm) (EC 3.1.3.10), no gene assigned.
- H2O + UDP-N-acetyl-D-glucosamine -> N-Acetyl-D-glucosamine 1-phosphate + 2 H+ + UMP in the periplasm. UDP-N-acetyl-D-glucosamine pyrophosphohydrolase (periplasm) (EC 3.6.1.45), encoded by ushA [ECUMN_0519].
- N-Acetyl-D-glucosamine 1-phosphate + H2O -> N-Acetyl-D-glucosamine + Phosphate in the periplasm. N-acetyl-D-glucosamine 1-phosphatase (periplasm) (EC 3.1.3.10), no gene assigned.
- H2O + Trehalose -> 2 D-Glucose in the periplasm. Alpha,alpha-trehalase (periplasm) (EC 3.2.1.28), encoded by treA [ECUMN_1493].
- H2O + UDPgalactose -> Alpha-D-Galactose 1-phosphate + 2 H+ + UMP in the periplasm. UDPgalactose pyrophosphohydrolase (EC 3.6.1.45), encoded by ushA [ECUMN_0519].
- Alpha-D-Galactose 1-phosphate + H2O -> D-Galactose + Phosphate in the periplasm. D-galactose 1-phosphatase (EC 3.1.3.94), encoded by agp [ECUMN_1184].
- H2O + UDPglucose -> D-Glucose 1-phosphate + 2 H+ + UMP in the periplasm. UDPglucose pyrophosphohydrolase (EC 3.6.1.8, 3.6.1.45, 3.6.1.9), encoded by ushA [ECUMN_0519].
- H2O + UDP-D-glucuronate -> D-Glucuronate 1-phosphate + 2 H+ + UMP in the periplasm. UDP-D-glucuronate pyrophosphohydrolase (periplasm), encoded by ushA [ECUMN_0519].
- D-Glucuronate 1-phosphate + H2O -> D-Glucuronate + Phosphate in the periplasm. Glucuronate 1-phosphate phosphatase (periplasm), no gene assigned.
- D-Mannonate -> 2-Dehydro-3-deoxy-D-gluconate + H2O in the cytosol. D-mannonate hydrolyase (EC 4.2.1.8), encoded by uxuA [ECUMN_4930].
- H2O + Uridine -> D-Ribose + Uracil in the cytosol. Uridine hydrolase (EC 3.2.2.3), encoded by rihB [ECUMN_2498] or rihA [ECUMN_0745] or rihC [ECUMN_0031].
- D-Xylose <-> D-Xylulose in the cytosol. Xylose isomerase (EC 5.3.1.5), encoded by xylA [ECUMN_4076].
- ATP + D-Xylulose -> ADP + H+ + D-Xylulose 5-phosphate in the cytosol. Xylulokinase (EC 2.7.1.17), encoded by araB [ECUMN_0064] or xylB [ECUMN_4075].
- ATP + D-Tagatose-1-phosphate -> ADP + H+ + D-Tagatose 1,6-biphosphate in the cytosol. D Tagatose 1 phosphate kinase, encoded by pfkB [ECUMN_2012].
- D-tartrate -> H2O + Oxaloacetate in the cytosol. D(-)-tartrate dehydratase (EC 4.2.1.81), encoded by ygcM [ECUMN_3093].
- Chitobiose-6-phosphate + H2O -> N-Acetyl-D-glucosamine 6-phosphate + N-Acetyl-D-glucosamine in the cytosol. Chitobiose-6-phosphate hydrolase, encoded by chbF [ECUMN_2023]. Closed in the default model.
- 2-Hydroxyhepta-2-4-dienedioate + H2O -> 2,4-Dihydroxyhept-2-enedioate in the cytosol. 2hh24dd hydratase, encoded by hpaH [ECUMN_4971].
- 2-Hydroxyhepta-2-4-dienedioate + H2O <-> 2,4-Dihydroxyhept-2-enedioate in the cytosol. 2hh24dd hydratase, encoded by hpaH [ECUMN_4971].
- D Arabinose <-> D-Ribulose in the cytosol. L-fucose isomerase (EC 5.3.1.3), encoded by fucI [ECUMN_3131].
- N Acetyl D galactosamine 6 phosphate -> D-Tagatose 6-phosphate in the cytosol. Galactosamine-6-phosphate isomerase, encoded by agaI [ECUMN_3625].
- H2O + Sucrose -> D-Fructose + D-Glucose in the cytosol. Sucrose hydrolyzing enzyme (EC 3.2.1.26, 3.2.1.10, 2.4.1.9, 2.4.1.10, 3.2.1.48, 3.2.1.20, 2.4.1.4), encoded by cscA [ECUMN_2692].
- Gamma-glutamyl-putrescine + H2O + O2 -> Gamma-glutamyl-gamma-butyraldehyde + Hydrogen peroxide + Ammonium in the cytosol. Gamma glutamyl putrescine oxidase, encoded by puuB [ECUMN_1607].
- Gamma-glutamyl-gamma-butyraldehyde + H2O + NADP+ <-> Gamma-glutamyl-gamma aminobutyric acid + 2 H+ + NADPH in the cytosol. Gamma-glutamyl-gamma aminobutyric acid dehydrogenase (EC 1.2.1.-), encoded by puuC [ECUMN_1606].
- Gamma-glutamyl-gamma aminobutyric acid + H2O -> 4-Aminobutanoate + L-Glutamate in the cytosol. Gamma-glutamyl-gamma-aminobutyric acid hydrolase (EC 3.5.1.94), encoded by puuD [ECUMN_1604].
- ATP + L-Glutamate + Putrescine -> ADP + Gamma-glutamyl-putrescine + H+ + Phosphate in the cytosol. Gamma glutamyl putrescine synthase (EC 6.3.1.11), encoded by puuA [ECUMN_1603].